Betaine--homocysteine S-methyltransferase 1 (gene BHMT, UniProt Q5I597, BMDBP01057)

Organism: Bos taurus
Type: enzyme
EC: 2.1.1.5
General function: Amino acid transport and metabolism
Specific function: Involved in the regulation of homocysteine metabolism. Converts betaine and homocysteine to dimethylglycine and methionine, respectively. This reaction is also required for the irreversible oxidation of choline (By similarity).

Reactions
Betaine + Homocysteine => Dimethylglycine + L-Methionine
L-Cystathionine => Homocysteine

Associated metabolites
Dimethylglycine; L-Methionine; Homocysteine; Zinc

Pathways
Amine and polyamine degradation; Amino-acid biosynthesis; Betaine degradation; L-methionine biosynthesis via de novo pathway; L-methionine from L-homocysteine (BhmT route): step 1/1; Sarcosine from betaine: step 1/2.